L-leucine Degradation

ModelSEED biochemistry holds 15 reactions in this class.

Broader classes: Proteinogenic Amino Acid Degradation; Amino Acid Degradation; Degradation/Utilization/Assimilation

Pathways whose reactions all fall in this class (4):
- L-leucine degradation I (6 reactions)
- L-leucine degradation II (3 reactions)
- L-leucine degradation III (3 reactions)
- L-leucine degradation IV (Stickland reaction) (5 reactions)